Pathway figure: Physical Forces and Transient Nuclear Envelope Rupture during Metastasis: The Key for Success?
Paper: Physical Forces and Transient Nuclear Envelope Rupture during Metastasis: The Key for Success?. Benoit R. Gauthier, et al. Cancers (Basel). 2022 Jan;14(1):83. PMC8750110, F5
Possible Homo sapiens genes, matched automatically to the figure's text: CGAS, IRF3, ENPP1, TNF

Caption: The activation of cGAS can support metastasis survival. (A) Activation of inflammatory genes through the detection of double strand DNA (ds-DNA) by the enzyme cGAS. Double strand-DNA bound cGAS induces the production of the second messenger cGAMP that in turn activates STING, leading to the transcription of several inflammatory response genes. cGAMP can also be a paracrine signal by being released in the extracellular compartment or transferred to other cells. cGAS pathway is involved in several processes such as alerting the immune cells but is also involved in senescence, autophagy, and surprisingly in favoring metastasis survival. (B) cGAS activation in metastatic cells. (1) cGAMP supports cell own growth as an autocrine signal by the induction of inflammatory genes. (2) To avoid extracellular cGAMP release and activation of immune cell attack, cancer cells express ENPP1 that selectively hydrolyze the extracellular pool of cGAMP. (3) In the context of brain metastasis, cGAMP can transfer to neighbor astrocyte cells by carcinoma–astrocyte gap junctions. This paracrine signal supports the growth of metastatic cells by the astrocytes.
